MNXR171373: reaction in the MetaNetX namespace

Reaction: hexadecanoyl-CoA + L-lysyl-/S-(2E,6E,10E)-geranylgeranyl-L-cysteinyl-[protein] = N(6)-hexadecanoyl-L-lysyl-/S-(2E,6E,10E)-geranylgeranyl-L-cysteinyl-[protein] + CoA
Not balanced or not checked.
Compounds:
- hexadecanoyl-CoA (MNXM1106160; chebi:57379), C37H62N7O17P3S, charge -4, SMILES CCCCCCCCCCCCCCCC(=O)SCCNC(=O)CCNC(=O)[C@H](O)C(C)(C)COP(=O)([O-])OP(=O)([O-])OC[C@H]1O[C@@H](N2C=NC3=C2N=CN=C3N)[C@H](O)[C@@H]1OP(=O)([O-])[O-]
- L-lysyl-/S-(2E,6E,10E)-geranylgeranyl-L-cysteinyl-[protein] (MNXM1563343; rheaG:17936)
- N(6)-hexadecanoyl-L-lysyl-/S-(2E,6E,10E)-geranylgeranyl-L-cysteinyl-[protein] (MNXM1563349; rheaG:17953)
- CoA (MNXM727276; chebi:57287), C21H32N7O16P3S, charge -4, SMILES CC(C)(COP(=O)([O-])OP(=O)([O-])OC[C@H]1O[C@@H](N2C=NC3=C2N=CN=C3N)[C@H](O)[C@@H]1OP(=O)([O-])[O-])[C@@H](O)C(=O)NCCC(=O)NCCS

The same reaction in each source database:
- Rhea 59768: L-lysyl-/S-(2E,6E,10E)-geranylgeranyl-L-cysteinyl-[protein] + hexadecanoyl-CoA = N(6)-hexadecanoyl-L-lysyl-/S-(2E,6E,10E)-geranylgeranyl-L-cysteinyl-[protein] + CoA + H(+)
